Pathway figure: Pathway context for RME modules found in glioblastoma
Paper: Discovering functional modules by identifying recurrent and mutually exclusive mutational patterns in tumors. Christopher A Miller, et al. BMC Med Genomics. 2011;4:34-34. PMC3102606, F4
Possible Homo sapiens genes, matched automatically to the figure's text: EP300, ERBB2, MDM2, EGFR, TP53, NF1, CDKN2A, TARP, PTEN, SERPINA3, MKI67

Caption: Pathway context for RME modules found in glioblastoma. Genes colored red are recurrently mutated in such a way that we expect loss of function, and those colored green are amplified or contain putatively activating mutations. The d-score is the algorithmic significance value, with significance being equal to 2-d. 1st row: Alterations in MDM2, TP53, and EP300 each result in less tumor suppression from TP53. EGFR and ERBB2 are both activators of the RTK/RAS/PI3K oncogenic signaling pathways. 2nd row: four new modules of size two that do not directly correspond to a known pathway.
